Organism: Homo sapiens
Specific function: Involved in the planar cell polarity pathway that controls convergent extension during gastrulation and neural tube closure. Convergent extension is a complex morphogenetic process during which cells elongate, move mediolaterally, and intercalate between neighboring cells, leading to convergence toward the mediolateral axis and extension along the anteroposterior axis. Necessary for nuclear localization of REST. May serve as nuclear receptor.
Domains: LIM (PF00412), PET (PF06297)

Pathways:
Wnt signaling pathway (map04310)

Associated metabolites:
Convergence

Gene Ontology:
Biological process: positive regulation of proteasomal ubiquitin-dependent protein catabolic process; neural tube closure; protein import into nucleus; Wnt signaling pathway, planar cell polarity pathway; negative regulation of canonical Wnt receptor signaling pathway; positive regulation of protein ubiquitination; negative regulation of cardiac muscle cell myoblast differentiation; aorta development; coronary vasculature development; negative regulation of transcription, DNA-dependent
Cellular component: nuclear membrane; cytosol; nucleus
Molecular function: zinc ion binding

References:
PMID 14702039, PMID 15489334, PMID 17411337, PMID 21406692, PMID 14645515, PMID 12525887, PMID 16442230, PMID 18976727, PMID 21276947

Protein: Prickle-like protein 1 (gene PRICKLE1, UniProt Q96MT3, HMDBP12748); also called REST/NRSF-interacting LIM domain protein 1